UDP-N-acetyl-alpha-D-glucosamine biosynthesis in Escherichia coli O6:K15:H31 (strain 536 / UPEC)

Class: Nucleotide-sugar biosynthesis

Sub-pathway: N-acetyl-alpha-D-glucosamine 1-phosphate from alpha-D-glucosamine 6-phosphate (route II)
Step 2 of 2: Bifunctional protein GlmU, gene glmU (ECP_3929), UniProt Q0TAX9, EC 2.7.7.23, 2.3.1.157
  alpha-D-glucosamine 1-phosphate + acetyl-CoA = N-acetyl-alpha-D-glucosamine 1-phosphate + CoA + H(+) [RHEA:13725]
  N-acetyl-alpha-D-glucosamine 1-phosphate + UTP + H(+) = UDP-N-acetyl-alpha-D-glucosamine + diphosphate [RHEA:13509]
  Cofactors: Mg(2+)
  Location: Cytoplasm
  Evidence for the pathway: by sequence model

Sub-pathway: UDP-N-acetyl-alpha-D-glucosamine from N-acetyl-alpha-D-glucosamine 1-phosphate
Step 1 of 1: Bifunctional protein GlmU, gene glmU (ECP_3929), UniProt Q0TAX9, EC 2.7.7.23, 2.3.1.157
  alpha-D-glucosamine 1-phosphate + acetyl-CoA = N-acetyl-alpha-D-glucosamine 1-phosphate + CoA + H(+) [RHEA:13725]
  N-acetyl-alpha-D-glucosamine 1-phosphate + UTP + H(+) = UDP-N-acetyl-alpha-D-glucosamine + diphosphate [RHEA:13509]
  Cofactors: Mg(2+)
  Location: Cytoplasm
  Evidence for the pathway: by sequence model
